Curated chemical-gene interactions, Comparative Toxicogenomics Database
Organism: Mus musculus

The compound analog results in increased activity of protein:
- Ahr, Cyp1a1 (PMID 22507882)

The compound analog results in increased expression of mRNA:
- Cyp1b1, Ugt1a1 (PMID 31621310)

Interactions in context:
- AHR protein affects the reaction [the compound analog results in increased expression of CYP1B1 mRNA] (PMID 31621310)
- the compound promotes the reaction [Capsaicin results in increased expression of IGF1 protein] (PMID 17569567)

Compound: Isoflavones (MeSH D007529)
